MNXR186522: alcohol O-acetyltransferase

Reaction: acetyl-CoA + 1-propanol = propyl acetate + CoA
Mass and charge balanced.
EC numbers: 2.3.1.84 (alcohol O-acetyltransferase)

The same reaction in each source database:
- MetaCyc RXN-18669: acetyl-CoA + propan-1-ol => propyl acetate + coenzyme A
- Rhea 65468: 1-propanol + acetyl-CoA = propyl acetate + CoA
- ModelSEED rxn45821: Acetyl-CoA + Optal = CoA + propyl acetate
